Pathway: glycolysis
Organism: Methanobrevibacter smithii (strain ATCC 35061 / DSM 861 / OCM 144 / PS)

Class: Carbohydrate degradation

Sub-pathway: D-glyceraldehyde 3-phosphate from glycerone phosphate
Step 1 of 1: Triosephosphate isomerase, gene tpiA (Msm_0919), UniProt A5ULP6, EC 5.3.1.1
  D-glyceraldehyde 3-phosphate = dihydroxyacetone phosphate [RHEA:18585]
  Location: Cytoplasm
  Function: Involved in the gluconeogenesis. Catalyzes stereospecifically the conversion of dihydroxyacetone phosphate (DHAP) to D-glyceraldehyde-3-phosphate (G3P).
  Evidence for the pathway: by sequence model

Sub-pathway: pyruvate from D-glyceraldehyde 3-phosphate
Step 1 of 5: Glyceraldehyde-3-phosphate dehydrogenase, gene gap (Msm_0962), UniProt A5ULT9, EC 1.2.1.59
  D-glyceraldehyde 3-phosphate + phosphate + NADP(+) = (2R)-3-phospho-glyceroyl phosphate + NADPH + H(+) [RHEA:10296]
  D-glyceraldehyde 3-phosphate + phosphate + NAD(+) = (2R)-3-phospho-glyceroyl phosphate + NADH + H(+) [RHEA:10300]
  Location: Cytoplasm
  Evidence for the pathway: by sequence model
Step 3 of 5: 2,3-bisphosphoglycerate-independent phosphoglycerate mutase, gene apgM (Msm_0657), UniProt A5UKY4, EC 5.4.2.12
  (2R)-2-phosphoglycerate = (2R)-3-phosphoglycerate [RHEA:15901]
  Function: Catalyzes the interconversion of 2-phosphoglycerate and 3-phosphoglycerate.
  Evidence for the pathway: by sequence model
